# FDC1, putative phenylacrylic acid decarboxylase FDC1 (Saccharomyces cerevisiae S288c)

Lipid-related gene in the LIPID MAPS Proteome Database (LMP007397). Gene ID 852152. UniProt Q03034.

Synonyms: -
Alternate names: putative phenylacrylic acid decarboxylase FDC1
EC Number: 4.1.1.-
Function: Required for the decarboxylation of phenylacrylic acids like ferulic acid, p-coumaric acid or cinnamic acid. Not essential for ubiquinone synthesis. {ECO:0000269 PubMed:20471595}.
Similarity: Belongs to the UbiD family. {ECO:0000305}.
Subcellular Location: Cytoplasm {ECO:0000269 PubMed:14562095}.
GO function: carboxy-lyase activity (IEA); FMN binding (IEA); oxidoreductase activity (IEA)
GO process: cinnamic acid catabolic process (IMP); ubiquinone biosynthetic process (IEA)
GO component: cytoplasm (IEA); plasma membrane (IEA)
Domains: FMN-binding split barrel; UbiD decarboxylyase family